A pathway curated in 1 organisms.

Members:
- NAD(P)H-dependent 6'-deoxychalcone synthase (EC 2.3.1.170), 1 protein: 4-coumaroyl-CoA + 3 malonyl-CoA + NADPH + 4 H(+) = isoliquiritigenin + 3 CO2 + NADP(+) + 4 CoA + H2O

Pathway: glyceollin biosynthesis (phytoalexin biosynthesis).
